Organism: Escherichia coli K-12 MG1655
Location: Cell inner membrane; Peripheral membrane protein; Cytoplasmic side.
General function: Involved in cation transmembrane transporter activity
Specific function: Part of the constitutive potassium transport systems trkG and trkH. May regulate the transport activity of trkG and trkH systems. Binds to NAD+ and NADH

## Gene Ontology
Function: binding; catalytic activity; cation transmembrane transporter activity; ion transmembrane transporter activity; substrate-specific transmembrane transporter activity; transmembrane transporter activity; transporter activity
Process: cation transport; establishment of localization; ion transport; metabolic process; monovalent inorganic cation transport; potassium ion transport; transport

## References
PMID 9278503, PMID 2674131, PMID 16738553, PMID 9086272, PMID 7961514, PMID 8412700

Protein: Trk system potassium uptake protein trkA (trkA, b3290, UniProt P0AGI8)